L-threonine degradation via oxydo-reductase pathway in Burkholderia lata (strain ATCC 17760 / DSM 23089 / LMG 22485 / NCIMB 9086 / R18194 / 383)

Class: Amino-acid degradation

Sub-pathway: glycine from L-threonine
Step 1 of 2: L-threonine 3-dehydrogenase, gene tdh (Bcep18194_B3178), UniProt Q38ZS8, EC 1.1.1.103
  L-threonine + NAD(+) = (2S)-2-amino-3-oxobutanoate + NADH + H(+) [RHEA:13161]
  Cofactors: Zn(2+)
  Location: Cytoplasm
  Evidence for the pathway: by sequence model
